Curated chemical-gene interactions, Comparative Toxicogenomics Database
Organism: Rattus norvegicus

Interactions in context:
- the compound binds to and results in decreased activity of OPRK1 protein (PMID 1654493, 8490741)

Effects on cell and tissue processes:
- the compound results in decreased regulation of heart rate, in Heart (PMID 7934643)

Compound: MR 2266 (MeSH C027247)
